Reaction: L-Isoleucine + 2-Oxoglutarate <-> L-Glutamate + (R)-2-Oxo-3-methylpentanoate (SABIO-RK)